EC 3.6.1.29: bis(5'-adenosyl)-triphosphatase

Other names: AP3Aase; AP3A hydrolase; diadenosine 5',5'''-P(1),P(3)-triphosphate hydrolase; dinucleosidetriphosphatase
Class: Hydrolases (EC 3.-.-.-) > Acting on acid anhydrides (EC 3.6.-.-) > In phosphorus-containing anhydrides (EC 3.6.1.-)
Reaction catalysed:
- P(1),P(3)-bis(5'-adenosyl) triphosphate + H2O = AMP + ADP + 2 H(+)
Rhea reactions: P(1),P(3)-bis(5'-adenosyl) triphosphate + H2O = AMP + ADP + 2 H(+) (RHEA:13893)
Cofactors recorded on its proteins: Mn(2+) (9), Zn(2+) (7), Mg(2+) (1)

Swiss-Prot proteins (21 in 18 organisms):
- Arabidopsis thaliana (Mouse-ear cress): FHIT (F4KEV7)
- Bos taurus (Bovine): ENPP4 (A2VDP5), FHIT (Q1KZG4)
- Caenorhabditis elegans: nft-1 (O76463)
- Danio rerio (Zebrafish) (Brachydanio rerio): enpp4 (Q566N0)
- Dictyostelium discoideum (Social amoeba): fhit (Q86KK2)
- Drosophila melanogaster (Fruit fly): NitFhit (O76464)
- Homo sapiens (Human): ENPP4 (Q9Y6X5), FHIT (P49789)
- Mus musculus (Mouse): Enpp4 (Q8BTJ4), Fhit (O89106)
- Pongo abelii (Sumatran orangutan) (Pongo pygmaeus abelii): ENPP4 (Q5RAC0)
- Rattus norvegicus (Rat): Fhit (Q9JIX3)
- Saccharomyces cerevisiae (strain ATCC 204508 / S288c) (Baker's yeast): HNT2 (P49775)
- Saccharomyces cerevisiae (strain AWRI1631) (Baker's yeast): HNT2 (B5VGI4)
- Saccharomyces cerevisiae (strain JAY291) (Baker's yeast): HNT2 (C7GQV5)
- Saccharomyces cerevisiae (strain Lalvin EC1118 / Prise de mousse) (Baker's yeast): HNT2 (C8Z5L6)
- Saccharomyces cerevisiae (strain RM11-1a) (Baker's yeast): HNT2 (B3LFZ1)
- Saccharomyces cerevisiae (strain YJM789) (Baker's yeast): HNT2 (A6ZYQ3)
- Xenopus laevis (African clawed frog): enpp4 (Q6AX80)
- Xenopus tropicalis (Western clawed frog) (Silurana tropicalis): enpp4 (Q0VA77)
